Kinetic measurements of one enzymatic reaction
Lactococcus lactis subsp. cremoris: Aminopeptidases (EC 3.4.11), pepT (Q76HM7). Source: Characterization and kinetic analysis of enzyme-substrate recognition by three recombinant lactococcal tripeptidases (PMID 15752689).
  - forward direction; rate law Michaelis-Menten; recombinant; pH 7.5, 37 °C; kcat 437 s^-1
Lactococcus lactis subsp. hordniae: Aminopeptidases (EC 3.4.11), pepT (Q84BV2). Source: Characterization and kinetic analysis of enzyme-substrate recognition by three recombinant lactococcal tripeptidases (PMID 15752689).
  - forward direction; rate law Michaelis-Menten; recombinant; pH 7.5, 37 °C; kcat 915 s^-1
Lactococcus lactis subsp. lactis bv. Diacetylactis: Aminopeptidases (EC 3.4.11), pepT (Q76HM5). Source: Characterization and kinetic analysis of enzyme-substrate recognition by three recombinant lactococcal tripeptidases (PMID 15752689).
  - forward direction; rate law Michaelis-Menten; recombinant; pH 7.5, 37 °C; kcat 507 ± 21 s^-1, kcat/Km(Gly-Gly-Ala) 6.58e+05 M^-1 s^-1, Km(Gly-Gly-Ala) 0.00077 ± 0.000127 M

Reaction: H2O + Gly-Gly-Ala <-> Glycine + Gly-Ala (SABIO-RK)